Methane metabolism in Corynebacterium tuberculostearicum
Subsystem of Corynebacterium tuberculostearicum strain DSM 44922 (BioModels MODEL2407310001), a genome-scale metabolic model of Corynebacterium tuberculostearicum. It holds 15 reactions and 23 genes.
The model assigns no subsystems; reactions are grouped by the KEGG pathway of their KEGG reaction, so a group may be only a fragment of its pathway.

1. Aldehyde dehydrogenase  formaldehyde  NAD (ALDD1), EC 1.2.1.46
   Formaldehyde + H2O + NAD+ => Formate + 2 H+ + NADH  (cytosol)
   Genes: WP_040425022.1 or WP_179387306.1

2. Formate dehydrogenase (FDH), EC 1.2.1.2
   Formate + NAD+ => CO2 + NADH  (cytosol)
   Genes: I6I74_RS07200 or (WP_179386304.1 and WP_179386305.1)

3. Dihydroxyacetone kinase (DHAK), EC 2.7.1.29
   ATP + Dihydroxyacetone => ADP + Dihydroxyacetone phosphate + H+  (cytosol)
   Genes: WP_179387199.1

4. Fructose-bisphosphate aldolase (FBA), EC 4.1.2.13
   D-Fructose 1,6-bisphosphate <=> Dihydroxyacetone phosphate + Glyceraldehyde 3-phosphate  (cytosol)
   Genes: WP_005329326.1

5. Hydroxypyruvate reductase (NADH) (HPYRRx), EC 1.1.1.26, 1.1.1.29, 1.1.1.81
   H+ + Hydroxypyruvate + NADH => (R)-Glycerate + NAD+  (cytosol)
   Genes: WP_179386873.1

6. Glycerate kinase (GLYCK2), EC 2.7.1.165, 2.7.1.31
   ATP + (R)-Glycerate => D-Glycerate 2-phosphate + ADP + H+  (cytosol)
   Genes: WP_179386676.1

7. Enolase (ENO), EC 4.2.1.11
   D-Glycerate 2-phosphate <=> H2O + Phosphoenolpyruvate  (cytosol)
   Genes: WP_179386279.1

8. Phosphoglycerate mutase (PGM), EC 5.4.2.1, 5.4.2.11, 5.4.2.12
   D-Glycerate 2-phosphate <=> 3-Phospho-D-glycerate  (cytosol)
   Genes: WP_005323030.1 or WP_179386869.1 or WP_179387104.1

9. Phosphoglycerate dehydrogenase (PGCD), EC 1.1.1.95
   3-Phospho-D-glycerate + NAD+ => 3-Phosphohydroxypyruvate + H+ + NADH  (cytosol)
   Genes: WP_179386416.1 or WP_179386872.1

10. Phosphoserine transaminase (PSERT), EC 2.6.1.52
   3-Phosphohydroxypyruvate + L-Glutamate => 2-Oxoglutarate + O-Phospho-L-serine  (cytosol)
   Genes: WP_179386198.1

11. Phosphoserine phosphatase (L-serine) (PSP_L), EC 3.1.3.3
   H2O + O-Phospho-L-serine => Phosphate + L-Serine  (cytosol)
   Genes: WP_179386521.1 or (I6I74_RS06630 and ctaD and I6I74_RS05490)

12. Glycine hydroxymethyltransferase, reversible (GHMT2r), EC 2.1.2.1
   L-Serine + 5,6,7,8-Tetrahydrofolate <=> Glycine + H2O + 5,10-Methylenetetrahydrofolate  (cytosol)
   Genes: WP_179386286.1

13. Malate dehydrogenase (MDH), EC 1.1.1.299, 1.1.1.37
   L-Malate + NAD+ <=> H+ + NADH + Oxaloacetate  (cytosol)
   Genes: I6I74_RS02605

14. Phosphotransacetylase (PTAr), EC 2.3.1.8
   Acetyl-CoA + Phosphate <=> Acetyl phosphate + CoA  (cytosol)
   Genes: WP_179387028.1

15. Formaldehyde glutathione ligase (spontaneous) (FALGTHLs), EC 4.4.1.22
   Formaldehyde + Reduced glutathione => Hydroxymethylglutathione  (cytosol)
   Genes: none (spontaneous)

Genes: WP_040425022.1, WP_179387306.1, WP_179387199.1, WP_179386279.1, WP_005329326.1, I6I74_RS07200, WP_179386304.1, WP_179386305.1, WP_179386286.1, WP_179386676.1, WP_179386873.1, I6I74_RS02605, WP_179386416.1, WP_179386872.1, WP_005323030.1, WP_179386869.1, WP_179387104.1, WP_179386198.1, WP_179386521.1, I6I74_RS06630, ctaD, I6I74_RS05490, WP_179387028.1